Dichlorvos
Eisenia fetida, Comparative Toxicogenomics Database, MeSH D004006

Interactions in context:
- Dichlorvos results in increased phosphorylation of and results in decreased activity of ACHE protein (PMID 17705652)
- pralidoxime inhibits the reaction [Dichlorvos results in increased phosphorylation of and results in decreased activity of ACHE protein] (PMID 17705652)
